Lemon2003_Ca2Dynamics (BioModels MODEL1006230039)

Publication: PMID 12782119

This a model from the article:
Metabotropic receptor activation, desensitization and sequestration-I: modelling calcium and inositol 1,4,5-trisphosphate dynamics following receptor activation.
Lemon G, Gibson WG, Bennett MR. J Theor Biol 2003 Jul 7;223(1):93-111 12782119 ,
Abstract:
A mathematical account is given of the processes governing the time courses of calcium ions (Ca2+), inositol 1,4,5-trisphosphate (IP(3)) and phosphatidylinositol 4,5-bisphosphate (PIP(2)) in single cells following the application of external agonist to metabotropic receptors. A model is constructed that incorporates the regulation of metabotropic receptor activity, the G-protein cascade and the Ca2+ dynamics in the cytosol. It is subsequently used to reproduce observations on the extent of desensitization and sequestration of the P(2)Y(2) receptor following its activation by uridine triphosphate (UTP). The theory predicts the dependence on agonist concentration of the change in the number of receptors in the membrane as well as the time course of disappearance of receptors from the plasmalemma, upon exposure to agonist. In addition, the extent of activation and desensitization of the receptor, using the calcium transients in cells initiated by exposure to agonist, is also predicted. Model predictions show the significance of membrane PIP(2) depletion and resupply on the time course of IP(3) and Ca2+ levels. Results of the modelling also reveal the importance of receptor recycling and PIP(2) resupply for maintaining Ca2+ and IP(3) levels during sustained application of agonist.
This model was taken from the CellML repository and automatically converted to SBML.
The original model was: Lemon G, Gibson WG, Bennett MR. (2003) - version=1.0
The original CellML model was created by:
Wei Liu
The University of Auckland


Rules and equations
- d(RS)/dt = k_r * R_T - (k_r + k_p * L / (K_1 + L)) * RS - k_r * RS_p
- d(RS_p)/dt = L * (k_p * RS / (K_1 + L) - k_e * RS_p / (K_2 + L))
- d(G)/dt = k_a * (delta + rho_r) * (G_T - G) - k_d * G
- d(IP_3)/dt = r_h * PIP_2 / (N_a * v) - k_deg * IP_3
- d(PIP_2)/dt = (-(r_h + r_r)) * PIP_2 - r_r * N_a * v * IP_3 + r_r * PIP_2_T
- d(C)/dt = beta * (epsilon_r * (eta_1 * m_infinit^3 * h^3 + eta_2) * (C_ER - C) - eta_3 * C^2 / (k_3^2 + C^2))
- d(h)/dt = (h_infinit - h) / tau_h
- r_h = alpha * C / (K_c + C) * G
- rho_r = L * RS / (xi * R_T * (K_1 + L))
- tau_h = (a_2 * (zeta + C))^(-1)
- h_infinit = zeta / (zeta + C)
- zeta = d_2 * (IP_3 + d_1) / (IP_3 + d_3)
- m_infinit = IP_3 / (d_1 + IP_3) * C / (d_5 + C)
- beta = (1 + K_e * B_e / (K_e + C)^2 + K_x * B_x / (K_x + C)^2)^(-1)
- gamma = (1 + B_e / (K_e + C) + B_x / (K_x + C))^(-1)
- C_ER = K_ER / (B_ER * epsilon_r) * (C_T - C / gamma)
- RS_E = k_r * (1 + k_p / k_e * (K_2 + L) / (K_1 + L)) / (k_r + k_p * L / (K_1 + L) + k_r * k_p / k_e * (K_2 + L) / (K_1 + L)) * xi * R_T + (1 - xi) * R_T

Parameters
R_T = 20000; K_1 = 5; K_2 = 100; k_r = 0.000175; k_p = 0.03; k_e = 0.006; xi = 0.85; G_T = 100000; k_deg = 1.25; k_a = 0.017; k_d = 0.15; PIP_2_T = 5e+07
r_r = 10; delta = 0.001238; K_c = 0.4; alpha = 2.781e-05; N_a = 6.02252e+17; v = 5e-13; epsilon_r = 0.185; d_1 = 0.13; d_2 = 1.05; d_3 = 0.943; d_5 = 0.0823; a_2 = 0.2
B_e = 150; K_e = 10; B_ER = 120000; K_ER = 1200; B_x = 50; K_x = 0.2; k_3 = 0.4; eta_1 = 575; eta_2 = 5.2; eta_3 = 45; C_T = 67; L = 1000
RS = 17000; RS_p = 0; G = 0; IP_3 = 0.01; PIP_2 = 4.9997e+07; C = 0.0961; h = 0.6155